Organism: Homo sapiens
Category: Metabolite Pathway / Metabolic

## Summary
Ibandronate is a drug that is not metabolized by the human body as determined by current research and biotransformer analysis. Ibandronate passes through the liver and is then excreted from the body mainly through the kidney.

## Proteins
Solute carrier organic anion transporter family member 1B1 (SLCO1B1, Q9Y6L6)

## Compounds and other labels in the diagram
Ibandronate; Liver

## References
PMID 29126136, PMID 10358072, PMID 10601278, PMID 10644574

Pathway: Ibandronate Drug Metabolism (SMP0130663)